enabled by IPT1 Scer
Organism: Saccharomyces cerevisiae S288C
Type: Gene Ontology causal activity model
Gene products: IPT1

Other statements:
- IPT1 (located in membrane) [direct assay: PMID 6991492]
- IPT1 (located in membrane) [match to sequence model: PMID 9368028]